sarcinaxanthin beta-D-glucoside (cpd34519) in ModelSEED biochemistry

formula C56H82O7, charge 0, mass 867.26; SMILES C=C1CC[C@H](C/C=C(\C)CO)C(C)(C)[C@@H]1/C=C/C(C)=C/C=C/C(C)=C/C=C/C=C(C)/C=C/C=C(C)/C=C/[C@@H]1C(=C)CC[C@H](C/C=C(\C)CO[C@@H]2O[C@H](CO)[C@@H](O)[C@H](O)[C@H]2O)C1(C)C; InChIKey BRWOXKPPNFPCOO-KMXUZMIRSA-N

Synonyms: sarcinaxanthin monoglucoside

MetaCyc CPD-20672

Formed in:
- UDP-glucose + (2R,6R,2'R,6'R)-(2,2'-bis(4-hydroxy-3-methyl-2-butenyl)-gamma,gamma-carotene) <=> UDP + H+ + sarcinaxanthin beta-D-glucoside (rxn41571, EC 2.4.1.M35)
Consumed in:
- UDP-glucose + sarcinaxanthin beta-D-glucoside <=> UDP + H+ + sarcinaxanthin di-beta-D-glucoside (rxn46638)